Pathway figure: Role for Beta-arrestin in mediating paradoxical B2AR and PAR2 signaling in asthma
Paper: Role for β-arrestin in mediating paradoxical β2AR and PAR2 signaling in asthma. Julia K. L. Walker, et al. Curr Opin Pharmacol. ;0:142-147. PMC4116123, F1
Possible Homo sapiens genes, matched automatically to the figure's text: F2RL1, NR1I2, SLC52A1, ADRB2, GNAO1, GNAI1, GNAI2, GNAI3, GNAT1, GNAT2, GNAT3, GNAZ, GNAS, GNAL, GNAQ, GNA11, GNA14, GNA15, GNA12, GNA13, SMPD1, H19

Caption: Activation of β2AR or PAR2 leads to both β-arrestin-dependent and G protein-dependent signaling. Activation of the G protein-dependent pathway leads to bronchorelaxation whereas activation of the β-arrestin-2-dependent signaling pathway is pro-asthmatic. (β2AR, beta-2-adrenergic receptor; PAR2, protease-activated-receptor-2; ASM, airway smooth muscle.
